Impact of fetal exposure to mycotoxins on longissimus muscle fiber hypertrophy and miRNA profile
Impact of fetal exposure to mycotoxins on longissimus muscle fiber hypertrophy and miRNA profile. M. A. Greene, et al. BMC Genomics. 2022;23:595. PMC9380335, F6

PI3K – ATK Signaling Pathway with enriched genes from KEGG pathway analysis (oas04151; 62). The Kanehisa Laboratories have happily provided permission. Genes positively enriched are colored red and genes negatively enriched are colored in green

Automatic matches of the figure's words to Homo sapiens gene names (unchecked): BCR, CD19, SYK, GRB2, RAC1, PDK1, CD37, TSC2, BAD, MDM2, RBL2, ME1
Automatic matches of the figure's words to Mus musculus gene names (unchecked): Bcr, Cd19, Syk, Grb2, Rac1, cla, ras, Pdk1, Cd37, Tsc2, tp, Bad, tor, Mdm2, Rbl2, Me1
